N-glycans biosynthesis

Organism: Plasmodium falciparum 3D7
Source: Malaria Parasite Metabolic Pathways (MPMP)

Category: Biochemistry > Carbohydrates

Proteins in the map:
- dolichyl-diphosphooligosaccharide--protein glycosyltransferase (EC 2.4.99.18): PF3D7_0311600 (dolichyl-diphosphooligosaccharide--protein glycosyltransferase subunit ost1, putative); PF3D7_0919600 (dolichyl-diphosphooligosaccharide--protein glycosyltransferase subunit wbp1, putative); PF3D7_1116600 (dolichyl-diphosphooligosaccharide--protein glycosyltransferase subunit STT3, putative)
- dolichyl-diphosphooligosaccharide-protein glycosyltransferase subunit DAD1: PF3D7_0726800 (dolichyl-diphosphooligosaccharide--protein glycosyltransferase subunit ost2, putative)
- dolichyl-diphosphooligosaccharide--protein glycosyltransferase subunit ost5, putative: PF3D7_1243200
- OST3/OST6: PF3D7_0107700 (dolichyl-diphosphooligosaccharide--protein glycosyltransferase subunit ost3/ost6, putative)
- peptide-N4-(N-acetyl-beta-glucosaminyl)asparagine amidase (EC 3.5.1.52): PF3D7_0813500 (PUB domain-containing protein,); PF3D7_1328900 (pub domain-containing protein, putative)
- peptide-N4-(N-acetyl-beta-glucosaminyl)asparagine amidase: PF3D7_0931400 (pub domain-containing protein, putative)
- UDP-GlcNAc:dolichyl-pyrophosphoryl-GlcNAc GlcNAc transferase (EC 2.4.1.141): PF3D7_0211600 (udp-n-acetylglucosamine transferase subunit alg14, putative); PF3D7_0806400 (glycosyltransferase family 28 protein, putative)
- UDP-N-Acetyl-glucosamine-1-P transferase (EC 2.7.8.15): PF3D7_0321200 (UDP-N-acetylglucosamine--dolichyl-phosphate n-acetylglucosaminephosphotransferase, putative)
